(7Z,10Z,13Z,16Z)-docosatetraenoyl-CoA + AH2 + O2 = (4Z,7Z,10Z,13Z,16Z)-docosapentaenoyl-CoA + A + 2 H2O
Rhea reaction RHEA:39655

Left side:
- (7Z,10Z,13Z,16Z)-docosatetraenoyl-CoA [(7Z,10Z,13Z,16Z)-docosatetraenoyl-CoA(4−)]: CHEBI:73856; formula C43H66N7O17P3S, charge -4; SMILES CCCCC/C=C\C/C=C\C/C=C\C/C=C\CCCCCC(=O)SCCNC(=O)CCNC(=O)[C@H](O)C(C)(C)COP(=O)([O-])OP(=O)([O-])OC[C@H]1O[C@@H](n2cnc3c(N)ncnc32)[C@H](O)[C@@H]1OP(=O)([O-])[O-]
- AH2 [hydrogen donor]: CHEBI:17499; formula H2R, charge 0; SMILES [H]*[H]
- O2 [dioxygen]: CHEBI:15379; formula O2, charge 0; SMILES O=O
Right side:
- (4Z,7Z,10Z,13Z,16Z)-docosapentaenoyl-CoA [(4Z,7Z,10Z,13Z,16Z)-docosapentaenoyl-CoA(4−)]: CHEBI:76368; formula C43H64N7O17P3S, charge -4; SMILES CCCCC/C=C\C/C=C\C/C=C\C/C=C\C/C=C\CCC(=O)SCCNC(=O)CCNC(=O)[C@H](O)C(C)(C)COP(=O)([O-])OP(=O)([O-])OC[C@H]1O[C@@H](n2cnc3c(N)ncnc32)[C@H](O)[C@@H]1OP(=O)([O-])[O-]
- A [hydrogen acceptor]: CHEBI:13193; formula R, charge 0; SMILES *
- 2 x H2O [water]: CHEBI:15377; formula H2O, charge 0; SMILES O
Reaction SMILES (left to right): CCCCC/C=C\C/C=C\C/C=C\C/C=C\CCCCCC(=O)SCCNC(=O)CCNC(=O)[C@H](O)C(C)(C)COP(=O)([O-])OP(=O)([O-])OC[C@H]1O[C@@H](N2C=NC3=C2N=CN=C3N)[C@H](O)[C@@H]1OP(=O)([O-])[O-].[H]*[H].O=O>>CCCCC/C=C\C/C=C\C/C=C\C/C=C\C/C=C\CCC(=O)SCCNC(=O)CCNC(=O)[C@H](O)C(C)(C)COP(=O)([O-])OP(=O)([O-])OC[C@H]1O[C@@H](N2C=NC3=C2N=CN=C3N)[C@H](O)[C@@H]1OP(=O)([O-])[O-].*.[H]O[H].[H]O[H]
Status: approved, chemically balanced.
General form of 1 reaction(s):
- (7Z,10Z,13Z,16Z)-docosatetraenoyl-CoA + 2 Fe(II)-[cytochrome b5] + O2 + 2 H(+) = (4Z,7Z,10Z,13Z,16Z)-docosapentaenoyl-CoA + 2 Fe(III)-[cytochrome b5] + 2 H2O (RHEA:63648)

Literature: PMID:20826444, PMID:11397798
